A KEGG ortholog group

Diseases
Microphthalmia with limb anomalies (H02134)
Dentin dysplasia (H02348)

Functional classification
KEGG Orthology (KO) > Brite Hierarchies > Protein families: signaling and cellular processes > Glycosaminoglycan binding proteins
Glycosaminoglycan binding proteins > Heparan sulfate / Heparin > Extracellular matrix molecules

This ortholog is SPARC-related modular calcium-binding protein.
KEGG ortholog K24354
Symbol: SMOC

Genes in model organisms
Homo sapiens (human): SMOC1, SMOC2
Mus musculus (house mouse): Smoc2, Smoc1
Drosophila melanogaster (fruit fly): magu
Caenorhabditis elegans (nematode): smoc-1
Rattus norvegicus (rat): Smoc2, Smoc1
Danio rerio (zebrafish): smoc1, smoc2

References
Vannahme C et al. Characterization of SMOC-1, a novel modular calcium-binding protein in basement membranes. J Biol Chem 277:37977-86 (2002) PMID:12130637
Vannahme C et al. Characterization of SMOC-2, a modular extracellular calcium-binding protein. Biochem J 373:805-14 (2003) PMID:12741954
